Pathway: pentose and glucuronate interconversion
Organism: Caulobacter sp. (strain K31)

Class: Carbohydrate metabolism

Member: D-mannonate dehydratase Caul1427, gene Caul_1427, UniProt B0T0B1, EC 4.2.1.8
  D-mannonate = 2-dehydro-3-deoxy-D-gluconate + H2O [RHEA:20097] PMID:24697546
  Cofactors: Mg(2+)
  Function: Catalyzes the dehydration of D-mannonate. Has no detectable activity with a panel of 70 other acid sugars (in vitro).
Member: D-mannonate dehydratase Caul1835, gene Caul_1835, UniProt B0T4L2, EC 4.2.1.8
  D-mannonate = 2-dehydro-3-deoxy-D-gluconate + H2O [RHEA:20097] PMID:24697546
  Cofactors: Mg(2+)
  Function: Catalyzes the dehydration of D-mannonate. Has no detectable activity with a panel of 70 other acid sugars (in vitro).
